# HNF4A
Organism: Homo sapiens
Identifier: P41235
Protein name: Hepatocyte nuclear factor 4-alpha

Regulation collected from pathway and interaction resources:
- NR0B2 (Nuclear receptor subfamily 0 group B member 2) activates HNF4A [BioGRID, HINT, HPRD, Lit-BM-17, SPIKE, SignaLink3; PMID 11535594, 10594021, 16455805, 16488887, 20516075, 27486225, 28128295, 15604093, 14672953, 21071413, 23331499]
- MAPK3 (Mitogen-activated protein kinase 3) inhibits HNF4A [PhosphoSite, SIGNOR; PMID 17317687, 21708125, 28196117, 34616001]
- NLK (Serine/threonine-protein kinase NLK) inhibits HNF4A [ACSN, Cui2007, Wang; PMID 11274345, 14960582, 18855897, 20194509]
- NR1I2 (Nuclear receptor subfamily 1 group I member 2) activates HNF4A [HINT, Lit-BM-17, SignaLink3; PMID 15331348, 16455805, 23331499]
- CTNNB1 (Catenin beta-1) inhibits HNF4A [Cui2007, Lit-BM-17, SPIKE, Wang; PMID 12944908, 25241761]
- MAPK14 (Mitogen-activated protein kinase 14) acts on HNF4A [HPRD, PhosphoPoint, PhosphoSite, SPIKE, iPTMnet, phosphoELM; PMID 16351573, 17317687]
- NR2C2 (Nuclear receptor subfamily 2 group C member 2) activates HNF4A [HPRD, Lit-BM-17, SPIKE, SignaLink3; PMID 12522137, 23331499]
- PROX1 (Prospero homeobox protein 1) inhibits HNF4A [HINT, HPRD, SPIKE, Wang; PMID 16488887, 15604093]
- SRC (Proto-oncogene tyrosine-protein kinase Src) inhibits HNF4A [PhosphoSite, SIGNOR, SPIKE, iPTMnet; PMID 22308320, 16713569]
- MAPK11 (Mitogen-activated protein kinase 11) acts on HNF4A [HPRD, PhosphoNetworks, PhosphoSite, iPTMnet, phosphoELM; PMID 16351573]
- PRKAA1 (5'-AMP-activated protein kinase catalytic subunit alpha-1) inhibits HNF4A [HPRD, PhosphoSite, SIGNOR, iPTMnet, phosphoELM; PMID 12740371]
- PRKAA1+PRKAA2+PRKAB1+PRKAB2+PRKAG1+PRKAG2+PRKAG3 complex inhibits HNF4A [SIGNOR; PMID 12740371]
- PRKAA2 (5'-AMP-activated protein kinase catalytic subunit alpha-2) inhibits (majority of sources) or activates HNF4A [HPRD, HPRD-phos, PhosphoPoint, PhosphoSite, SIGNOR, Wang, dbPTM, iPTMnet, phosphoELM; PMID 12740371]
- PRKAB1 (5'-AMP-activated protein kinase subunit beta-1) acts on HNF4A [dbPTM; PMID 12740371]
- PRKACA (cAMP-dependent protein kinase catalytic subunit alpha) acts on HNF4A [SPIKE, iPTMnet; PMID 9234678]
- PRKAG2 (5'-AMP-activated protein kinase subunit gamma-2) acts on HNF4A [SIGNOR; PMID 12740371]
- TRIM24 (Transcription intermediary factor 1-alpha) acts on HNF4A [HPRD, PhosphoPoint; PMID 9115274]
- Signalling regulators without a cited paper, each activates HNF4A: CTBP1, MAPK1, MAPK8, TLE1 [Cui2007, Wang]; FOXA2, ISL1 [Wang]
- Signalling regulators without a cited paper, each inhibits HNF4A: DBI [Wang]; MDFI [Cui2007, Wang]
- HNF4A (Hepatocyte nuclear factor 4-alpha) induces transcription of HNF4A [ExTRI, KEGG, PAZAR, TFactS, DoRothEA confidence D; PMID 10674400, 11435618, 11522818, 11535594, 11679424, 11818510, 12601360, 12915406, 15331348, 15550563, 15651981, 16771709, 16807375, 17022998, 1734282, 17403778, 18058600, 18474611, 19088433, 19353766, 19454287, 19835622, 20093419, 20621834, 21298017, 22808265, 23298640, 23775631, 24038081, 8065354, 8550563, 8620471, 9111350, 9651383]
- NR0B2 (Nuclear receptor subfamily 0 group B member 2) represses transcription of HNF4A [ExTRI, GEREDB, NTNU.Curated, SIGNOR; PMID 10594021, 11535594, 11679424, 12601360, 12716764, 14672953, 16527247, 21725089, 24318876]
- HNF1A (Hepatocyte nuclear factor 1-alpha) induces transcription of HNF4A [ARACNe-GTEx, DoRothEA-A, ExTRI, HOCOMOCO, JASPAR, KEGG, NTNU.Curated, PAZAR, TFactS, DoRothEA confidence A; PMID 11522818, 11585914, 11717395]
- SP1 (Transcription factor Sp1) induces transcription of HNF4A [ENCODE-proximal, ExTRI, RegNetwork, TFactS, TRED, TRRD, TRRUST, DoRothEA confidence A; PMID 15651981, 19540905, 23307400]
- GATA6 (Transcription factor GATA-6) induces transcription of HNF4A [ExTRI, GEREDB, PAZAR, TFactS, DoRothEA confidence D; PMID 11585914, 9832509]
- NR2F2 (COUP transcription factor 2) represses transcription of HNF4A [ExTRI, TFactS, TFe, TRRD, DoRothEA confidence A; PMID 11981036, 18474611]
- NR3C1 (Glucocorticoid receptor) induces transcription of HNF4A [NTNU.Curated, SIGNOR; PMID 17978169, 24399729]
- RXRA (Retinoic acid receptor RXR-alpha) represses transcription of HNF4A [ENCODE-proximal, ExTRI, GEREDB, NTNU.Curated, TRRUST, DoRothEA confidence D; PMID 10744771, 11027556]
- TP53 (Cellular tumor antigen p53) represses transcription of HNF4A [DoRothEA-A, ExTRI, GEREDB, HTRI, HTRIdb, TRRUST, DoRothEA confidence A; PMID 11818510, 16895524]
- CEBPA (CCAAT/enhancer-binding protein alpha) induces transcription of HNF4A [PAZAR, RegNetwork, TFactS, TRED, DoRothEA confidence A; PMID 11522818]
- FOXA1 (Hepatocyte nuclear factor 3-alpha) induces transcription of HNF4A [ARACNe-GTEx, ENCODE-proximal, ExTRI, GEREDB, NTNU.Curated, PAZAR, DoRothEA confidence D; PMID 9685261]
- HHEX (Hematopoietically-expressed homeobox protein HHEX) induces transcription of HNF4A [ReMap, TRRUST, DoRothEA confidence A; PMID 22068426]
- NFKB1 complex represses transcription of HNF4A [ExTRI, NTNU.Curated; PMID 22301786]
- NFKB1+NFKB2 complex represses transcription of HNF4A [ExTRI, NTNU.Curated; PMID 22301786]
- NFKB1+REL complex represses transcription of HNF4A [ExTRI, NTNU.Curated; PMID 22301786]
- NFKB1+RELA complex represses transcription of HNF4A [ExTRI, NTNU.Curated; PMID 22301786]
- NFKB1+RELB complex represses transcription of HNF4A [ExTRI, NTNU.Curated; PMID 22301786]
- NFKB2 complex represses transcription of HNF4A [ExTRI, NTNU.Curated; PMID 22301786]
- NFKB2+REL complex represses transcription of HNF4A [ExTRI, NTNU.Curated; PMID 22301786]
- NFKB2+RELA complex represses transcription of HNF4A [ExTRI, NTNU.Curated; PMID 22301786]
- NFKB2+RELB complex represses transcription of HNF4A [ExTRI, NTNU.Curated; PMID 22301786]
- RARA (Retinoic acid receptor alpha) induces transcription of HNF4A [RegNetwork, TRED, TRRUST, DoRothEA confidence A; PMID 11585914]
- RBPJ (Recombining binding protein suppressor of hairless) represses transcription of HNF4A [TFactS; PMID 15226394]
- REL complex represses transcription of HNF4A [ExTRI, NTNU.Curated; PMID 22301786]
- RELA complex represses transcription of HNF4A [ExTRI, NTNU.Curated; PMID 22301786]
- RELA (Transcription factor p65) represses transcription of HNF4A [NTNU.Curated; PMID 22301786]
- RELA+RELB complex represses transcription of HNF4A [ExTRI, NTNU.Curated; PMID 22301786]
- RELB complex represses transcription of HNF4A [ExTRI, NTNU.Curated; PMID 22301786]
- REL+RELA complex represses transcription of HNF4A [ExTRI, NTNU.Curated; PMID 22301786]
- REL+RELB complex represses transcription of HNF4A [ExTRI, NTNU.Curated; PMID 22301786]
- SOX17 (Transcription factor SOX-17) induces transcription of HNF4A [TRRUST, DoRothEA confidence D; PMID 22068426]
- SREBF2 (Sterol regulatory element-binding protein 2) represses transcription of HNF4A [ExTRI, NTNU.Curated, TRRUST, DoRothEA confidence D; PMID 19179483]
- Transcription factors without a cited paper, each regulates transcription of HNF4A: HNF4G [ENCODE-proximal, KEGG]; PDX1 [JASPAR, KEGG, DoRothEA confidence C]
- hsa-miR-34a targets the mRNA of HNF4A [miRTarBase; PMID 20018894, 22232426, 23298640, 27135744]
- hsa-miR-24-3p targets the mRNA of HNF4A [miRTarBase; PMID 20018894, 22153071]
- hsa-miR-34c-5p targets the mRNA of HNF4A [miRTarBase; PMID 22232426, 23298640]
- hsa-miR-449 targets the mRNA of HNF4A [miRTarBase; PMID 22232426, 23298640]
- hsa-miR-122* targets the mRNA of HNF4A [miRTarBase; PMID 36449366]
- hsa-miR-143 targets the mRNA of HNF4A [miRTarBase; PMID 23298640]
- hsa-miR-216a-5p targets the mRNA of HNF4A [miRTarBase; PMID 23298640]
- hsa-miR-34b;hsa-miR-34b* targets the mRNA of HNF4A [miRTarBase; PMID 22232426]
- hsa-miR-629-5p targets the mRNA of HNF4A [miRTarBase; PMID 22153071]
- hsa-miR-765 targets the mRNA of HNF4A [miRTarBase; PMID 22232426]
- Small molecules without a cited paper, each acts on HNF4A: 148124, 3005573 [CancerDrugsDB]
- Phosphorylation at Tyr23 by SRC [PhosphoSite, SIGNOR; PMID 22308320]
- Phosphorylation at Ser95 by MAPK3 [PhosphoSite]
- Phosphorylation at Ser138 by MAPK3 [PhosphoSite]
- Phosphorylation at Thr139 by MAPK3 [PhosphoSite]
- Phosphorylation at Ser142 by MAPK3 [PhosphoSite]
- Phosphorylation at Ser143 by MAPK3 [PhosphoSite]
- Phosphorylation at Ser145 by MAPK11 [KEA; PMID 16351573]; MAPK14 [KEA; PMID 16351573]
- Phosphorylation at Ser147 by MAPK3 [PhosphoSite]
- Phosphorylation at Ser148 by MAPK3 [PhosphoSite]
- Phosphorylation at Ser151 by MAPK3 [PhosphoSite]
- Phosphorylation at Thr166 by MAPK3 [PhosphoSite]
- Phosphorylation at Ser167 by MAPK11 [HPRD, KEA, PhosphoNetworks, PhosphoSite, phosphoELM; PMID 16351573]; MAPK14 [HPRD, KEA, PhosphoSite, phosphoELM; PMID 16351573]; MAPK3 [PhosphoSite]
- Phosphorylation at Ser262 by MAPK3 [PhosphoSite]
- Phosphorylation at Ser265 by MAPK3 [PhosphoSite]
- Phosphorylation at Tyr286 by SRC [PhosphoSite, SIGNOR; PMID 22308320]
- Phosphorylation at Tyr288 by SRC [PhosphoSite, SIGNOR; PMID 22308320]
- Phosphorylation at Ser291 by PRKAA2 [KEA; PMID 12740371]; PRKAA1 [KEA; PMID 12740371]
- Phosphorylation at Ser303 by PRKAB1 [SIGNOR; PMID 12740371]; PRKAA2 [SIGNOR; PMID 12740371]; PRKAA1 [SIGNOR; PMID 12740371]; PRKAG2 [SIGNOR; PMID 12740371]; PRKAG1 [SIGNOR; PMID 12740371]; PRKAG3 [SIGNOR; PMID 12740371]; PRKAB2 [SIGNOR; PMID 12740371]
- Phosphorylation at Ser313 by PRKAB1 [HPRD, KEA, PhosphoSite, SIGNOR, dbPTM, phosphoELM; PMID 12740371]; PRKAA2 [HPRD, KEA, PhosphoSite, SIGNOR, dbPTM, phosphoELM; PMID 12740371]; PRKAA1 [HPRD, KEA, PhosphoSite, phosphoELM; PMID 12740371]; MAPK3 [PhosphoSite]
- Phosphorylation at Ser343 by PRKAA2 [KEA; PMID 12740371]
- Phosphorylation at Ser461 by MAPK3 [PhosphoSite]
- Phosphorylation at Thr467 by MAPK3 [PhosphoSite]
- Phosphorylation at Thr469 by MAPK3 [PhosphoSite]
- Binding partners, no direction known: CITED2 [Lit-BM-17, SPIKE; PMID 17932483]; CREBBP [BioGRID, Cui2007, HINT, HPRD, SPIKE, Wang; PMID 10085149, 10882110, 18552123, 9434765, 16713569]; HNF4A [BioGRID, HINT, HPRD, NetPath; PMID 12110948, 18829458, 23485969, 31362984, 15604093, 9795230, 12631740]; MED1 [HINT, HPRD, SPIKE; PMID 12089346, 12101254]; MED14 [HPRD, SPIKE; PMID 12101254, 12089346]; NCOA1 [HINT, HPRD, SPIKE; PMID 14982928, 9812974]; NCOA2 [HINT, HPRD, SPIKE; PMID 23485969, 9812974]; NCOA6 [HINT, HPRD, Lit-BM-17; PMID 18552123, 21292004, 15604093]; NR2F1 [HPRD, SPIKE; PMID 10652338, 10574924]; PPARGC1A [BioGRID, HINT, HPRD, IntAct, Lit-BM-17; PMID 20926756, 22009745, 22155889, 15322103, 15331348, 18552123, 19846556, 15744310, 15826954, 17636037]; PPARGC1B [HPRD, SPIKE; PMID 11733490]; RAD50 [IntAct, SPIKE; PMID 17353931, 17145710]; SMAD3 [Cui2007, HPRD, NetPath, SPIKE, Wang; PMID 10995777, 12631740]; SMAD4 [Cui2007, HPRD, NetPath, SPIKE, Wang; PMID 10995777, 12631740]; SP1 [BioGRID, HPRD, SPIKE; PMID 15651981, 38375778, 19115260, 16713569]; SREBF2 [HINT, HPRD, SPIKE; PMID 12855700, 20926756, 16713569, 19179483]; SRF [Cui2007, Wang]; SUB1 [HPRD, SPIKE; PMID 11741883]; TP53 [BioGRID, HINT, HPRD, IntAct, SPIKE; PMID 11818510, 33961781, 16713569, 16895524]; UBE2I [BioGRID, HINT, HPRD, Lit-BM-17; PMID 22505616, 15604093]; ZNHIT3 [HPRD, SPIKE; PMID 11916906]

Intercellular roles and location: intracellular
SIGNOR pathways: Glucocorticoid receptor Signaling
NetPath pathways: Transforming growth factor beta (TGF-beta) receptor
SignaLink pathways: Nuclear hormone receptor